Regulation of PD-L1(CD274) transcription

Organism: Homo sapiens
Source: Reactome R-HSA-9909649

Parent pathway: Regulation of PD-L1(CD274) expression

The transcriptional regulation of CD274 (PD-L1/ programmed death-ligand 1) plays a critical role in the regulation of normal T cell function in normal physiological condition where it provides immune homeostasis. The expression of PD-L1 is tightly controlled by various transcription factors and signalling pathways, which respond to both intrinsic cellular signals and extrinsic environmental perturbations. PD-L1 is regulated transcriptionally by multiple mechanism like epigenetic modifications (EZH2, DNMTs, MLLs), transcription factors (STAT3. STAT1, IRF1, MYC, HIF and ither) which get activated in response to multiple upstream signalling pathways. The transcriptional regulation of PD-L1 is a complex interplay of oncogenic signalling pathways, cytokine responses, epigenetic modifications, specific transcription factors, the tumour microenvironment, and non-coding RNAs. This multifaceted regulation ensures that PD-L1 expression can be finely tuned to promote immunotolerance in normal condition as well as immune evasion in cancer, making it a critical target for cancer immunotherapy (Zhou et al.,2023, Cha et al.,2019, Yamaguchi et al.,2022, Ju et al.,2020)
Evidence (PubMed): 31668929, 32504749, 32064150, 35132224, 37228770

Steps in order:

(1) CD274 gene binding to Nucleosome
The fundamental unit of the highly ordered chromatic fiber is the nucleosome, which consists of 146 base pairs of DNA wrapped around an octamer of core histones that contains two of each histone H2A, H2B, H3, and H4. A linker histone, H1, binds to DNA as it enters and exits its 1.65 turns around the nucleosome. Same has been represented here in terms of reaction (Miller et al., 2019).
Reaction: Nucleosome (Deacetylated) + B7H1 gene (CD274) -> CD274 gene chromatin
Compartment: nucleoplasm
Where:
  Nucleosome (Deacetylated) = complex of 2 HIST1H4 (H4C1), 2 Histone H2B, 2 Histone H2A, 2 Histone H3
  Histone H2B = any of HIST1H2BK, HIST3H2BB, HIST1H2BA (H2BC1), HIST1H2BC (H2BC4), HIST1H2BD (H2BC5), HIST1H2BL, HIST1H2BN, HIST1H2BM, HIST1H2BB (H2BC3), HIST1H2BH (H2BC9), HIST1H2BO, HIST2H2BE, HIST1H2BJ, H2BFS (H2BC12L)
  Histone H2A = any of Histone H2A-Bbd (H2AB1), HIST1H2AB (H2AC4), HIST1H2AJ, HIST1H2AD (H2AC7), HIST1H2AC (H2AC6), HIST2H2AA3, HIST2H2AC, H2AFJ (H2AJ), H2AFV (H2AZ2), H2AFX (H2AX)
  Histone H3 = any of HIST1H3A (H3C1), HIST2H3A (H3C15), H3F3A (H3-3A)
  CD274 gene chromatin = complex of Nucleosome (Deacetylated), B7H1 gene (CD274)
Evidence (PubMed): 30385408, 28131992, 23150256
Followed by: step 2

(2) MLL1,MLL3 complex binding to CD274 gene chromatin
MLL1 (Mixed-Lineage Leukemia 1) is a protein that functions as a histone methyltransferase. It plays a crucial role in regulating gene expression by modifying chromatin structure. MLL-1 specifically methylates histone H3 at lysine 4 (H3K4), which is generally associated with active transcription. MLL-1 mediates CD274 (PDL-1_ promoter trimethylation (H3K4me3) and increases PDL1 expression in human and mouse pancreatic cancer cells. Chromatin immunoprecipitation (ChIP) analysis revealed H3K4me3 levels are enriched in the proximal CD274 promoter region in both PANC02-H7 and UN-KC-6141 orthotopic tumors, whereas a minimal level of H3K4me3 was detected in the cd274 promoter region in normal pancreas in vivo (Lu et al.,2017). MLL3 (Mixed-Lineage Leukemia 1, also known as KMT2C) belong to the MLL/COMPASS family, and have been identified as the major H3K4 mono-methyltransferase for enhancer. In PC3 human prostate cancer cell line, MLL3 bound in the enhancer region and the promoter region of PD-L1. Quantitative reverse transcription polymerase chain reaction (RT-qPCR) results showed that knocking down MLL3, but not the other MLLs, reduced the RNA levels of PD-L1. MLL3 regulated PD-L1 at the level of transcription by increasing H3K4 mono-methylation in the enhancer region (Xiong et al., 2019)
Reaction: MLL1,MLL3 complex + CD274 gene chromatin -> CD274 gene chromatin:MLL1,MLL3 complex
Compartment: nucleoplasm
Where:
  MLL1,MLL3 complex = any of MLL1 complex, MLL3 complex
  MLL1 complex = complex of WRAD complex, KMT2A dimer
  WRAD complex = complex of ASH2L, RBBP5, DPY30, WDR5
  KMT2A dimer = complex of KMT2A(1-2718), KMT2A(2719-3969)
  MLL3 complex = complex of KMT2C, WRAD complex
  CD274 gene chromatin:MLL1,MLL3 complex = complex of MLL1,MLL3 complex, CD274 gene chromatin
Evidence (PubMed): 30385408, 28131992
Followed by: step 3

(3) Trimethylation of CD274 gene chromatin by MLL1/3 complex
MLL-1 and MLL-3 induced the CD274 gene promotor/enhancer tri-methylation(H3K4me3) thus regulating its expresion positively. Hypermethylation of CD274 by MLL1 and MLL3 is obeserved in pancreatic cancer cells and PC3 cells. (Lu et al.,2017, Xiong et al., 2019)
Reaction: CD274 gene chromatin:MLL1,MLL3 complex + 6 SAM -> 6 SAH + MLL1,MLL3_complex:CD274 gene H3K4me3 chromatin
Compartment: nucleoplasm
Catalysed by: CD274 gene chromatin:MLL1,MLL3 complex, histone H3K4 methyltransferase activity (active unit: MLL1,MLL3 complex)
Where:
  SAM = S-adenosyl-L-methionine zwitterion
  SAH = S-adenosyl-L-homocysteine zwitterion
  MLL1,MLL3_complex:CD274 gene H3K4me3 chromatin = complex of CD274 gene H3K4me3 chromatin, MLL1,MLL3 complex
  CD274 gene H3K4me3 chromatin = complex of Nucleosome with H3K4me3, B7H1 gene (CD274)
  Nucleosome with H3K4me3 = complex of 2 HIST1H4 (H4C1), 2 Histone H2B, 2 Histone H2A, 2 Histone H3 (H3K4me3)
  Histone H3 (H3K4me3) = any of Me3K5-H3F3A (H3-3A), Me3K5-HIST1H3A (H3C1), Me3K5-HIST2H3A (H3C15)
  Me3K5-H3F3A (H3-3A): with N6,N6,N6-trimethyl-L-lysine at 5
  Me3K5-HIST1H3A (H3C1): with N6,N6,N6-trimethyl-L-lysine at 5
  Me3K5-HIST2H3A (H3C15): with N6,N6,N6-trimethyl-L-lysine at 5
Evidence (PubMed): 30385408, 28131992
Followed by: step 18

(4) BRD4 binding to CD274 gene chromatin
BRD4 (Bromodomain-containing protein 4) regulates CD274 (PD-L1) transcription by binding to acetylated histones at the PD-L1 promoter region, facilitating the recruitment of transcriptional machinery. BRD4 interacts with transcription factors (IRF4 binding to CD274 promoter) and co-activators, enhancing the transcription of PD-L1. It plays a key role in maintaining active chromatin states, thereby promoting PD-L1 gene expression. This regulation is critical in cancer, as BRD4-driven upregulation of PD-L1 allows tumor cells to evade immune detection by inhibiting T cell activity (Jing et al., 2020, Wang et al.,2022, Zhu et al., 2016).
Reaction: BRD4 + CD274 gene chromatin -> BRD4:CD274 gene chromatin
Compartment: nucleoplasm
Where:
  BRD4:CD274 gene chromatin = complex of BRD4, CD274 gene chromatin
Evidence (PubMed): 35083874, 32339606, 27626654
Followed by: step 18

(5) PRC2(EZH2) core binding to CD274 gene promoter
EZH2 (Enhancer of Zeste Homolog 2) regulates CD274 (PD-L1) transcription through its role as a histone methyltransferase in the Polycomb Repressive Complex 2 (PRC2). EZH2 catalyzes the trimethylation of histone H3 at lysine 27 (H3K27me3), leading to chromatin compaction and gene silencing. In cancer, EZH2 can repress transcription of genes that negatively regulate PD-L1 expression, thereby indirectly increasing PD-L1 levels. Additionally, EZH2 can sometimes directly bind to the PD-L1 promoter and influence its transcriptional activity. (Xiao et al, 2019, Morel et al., 2021)
Reaction: Nucleosome (Deacetylated) + PRC2 (EZH2) Core + B7H1 gene (CD274) -> PRC2(EZH2) Core:Nucleosome:CD274 gene promoter
Compartment: nucleoplasm
Where:
  PRC2 (EZH2) Core = complex of EED, EZH2, RBBP4,7, SUZ12
  RBBP4,7 = any of RBBP4, RBBP7
  PRC2(EZH2) Core:Nucleosome:CD274 gene promoter = complex of Nucleosome (Deacetylated), PRC2 (EZH2) Core, B7H1 gene (CD274)
Evidence (PubMed): 31727135, 33899001
Followed by: step 6

(6) Trimethylation of CD274 gene promoter by EZH2
EZH2 binds to CD274 promoter and induces methylation of CD274 at H3K27 site and suppress its expression (Xiao et al.,2019, Morel et al.,2021).
Reaction: 6 SAM + PRC2(EZH2) Core:Nucleosome:CD274 gene promoter -> 6 SAH + PRC2(EZH2) Core:H3K27me3 Nucleosome:CD274 gene
Compartment: nucleoplasm
Catalysed by: PRC2 (EZH2) Core, histone H3K27 methyltransferase activity (EC 2.1.1.356)
Where:
  PRC2(EZH2) Core:H3K27me3 Nucleosome:CD274 gene = complex of Nucleosome (Deacetylated), PRC2 (EZH2) Core, B7H1 gene (CD274)
Evidence (PubMed): 31727135, 33899001
Followed by: step 18

(7) IRF1 binding to CD274 promoter
IRF1 (Interferon Regulatory Factor 1) regulates CD274 (PD-L1) transcription primarily in response to interferon signals. Upon activation by interferons, IRF1 translocates to the nucleus and binds to specific interferon-stimulated response elements (ISREs) in the PD-L1 promoter region. This binding recruits the transcriptional machinery necessary for initiating PD-L1 gene transcription. In the tumor microenvironment, IRF1-mediated upregulation of PD-L1 enhances the tumor cells' ability to evade immune detection by inhibiting T cell activity (Padmanabhan et al., 2022, Garcia-Diaz et al., 2019, Moon et al., 2017). IRF1 binding to PDL-1 promoter is further enhanced by BRD4 by helping IRF1 recruitment ot the promoter of PDL-1 to increase PDL1 transcription (Wang et al., 2022).
Reaction: IRF1 + B7H1 gene (CD274) -> IRF1:CD274 gene
Compartment: nucleoplasm
Positive regulators: BRD4 (active unit: BRD4)
Where:
  IRF1:CD274 gene = complex of IRF1, B7H1 gene (CD274)
Evidence (PubMed): 35820543, 29259270, 28494868
Followed by: step 18

(8) NFE2L2 binding to CD274 gene
NFE2L2 (NRF2/(Nuclear Factor Erythroid 2–Related Factor 2) regulates CD274 (PD-L1) transcription by binding to antioxidant response elements (AREs) in the PD-L1 promoter region. Upon activation by oxidative stress or electrophilic compounds, NFE2L2 translocates to the nucleus and binds to AREs, recruiting transcriptional co-activators (CEBP/p300) and machinery to initiate PD-L1 gene transcription. (Duan et al., 2023, Payandeh et al., 2021, Zhu et al., 2018)
Reaction: p-AcK-NFE2L2:CREBBP, EP300 + B7H1 gene (CD274) -> NRF2:CD274 gene
Compartment: nucleoplasm
Where:
  p-AcK-NFE2L2:CREBBP, EP300 = complex of p-AcK-NFE2L2, CBP/p300
  p-AcK-NFE2L2 = any of p-S,T-18 AcK-NFE2L2, p-S40-18 AcK-NFE2L2
  p-S,T-18 AcK-NFE2L2: with O-phospho-L-serine, O-phospho-L-threonine, N6-acetyl-L-lysine at 438, N6-acetyl-L-lysine at 443, N6-acetyl-L-lysine at 445, N6-acetyl-L-lysine at 462, N6-acetyl-L-lysine at 472, N6-acetyl-L-lysine at 487, N6-acetyl-L-lysine at 506, N6-acetyl-L-lysine at 508, N6-acetyl-L-lysine at 516, N6-acetyl-L-lysine at 518, N6-acetyl-L-lysine at 533, N6-acetyl-L-lysine at 536, N6-acetyl-L-lysine at 538, N6-acetyl-L-lysine at 541, N6-acetyl-L-lysine at 543, N6-acetyl-L-lysine at 548, N6-acetyl-L-lysine at 554, N6-acetyl-L-lysine at 555
  p-S40-18 AcK-NFE2L2: with O-phospho-L-serine at 40, N6-acetyl-L-lysine at 438, N6-acetyl-L-lysine at 443, N6-acetyl-L-lysine at 445, N6-acetyl-L-lysine at 462, N6-acetyl-L-lysine at 472, N6-acetyl-L-lysine at 487, N6-acetyl-L-lysine at 506, N6-acetyl-L-lysine at 508, N6-acetyl-L-lysine at 516, N6-acetyl-L-lysine at 518, N6-acetyl-L-lysine at 533, N6-acetyl-L-lysine at 536, N6-acetyl-L-lysine at 538, N6-acetyl-L-lysine at 541, N6-acetyl-L-lysine at 543, N6-acetyl-L-lysine at 548, N6-acetyl-L-lysine at 554, N6-acetyl-L-lysine at 555
  CBP/p300 = any of CREBBP, EP300
  NRF2:CD274 gene = complex of p-AcK-NFE2L2:CREBBP, EP300, B7H1 gene (CD274)
Evidence (PubMed): 38052215, 34484640, 29786078
Follows, from another pathway: NFE2L2 binds CREBBP,EP300 (in Nuclear events mediated by NFE2L2)
Followed by: step 18

(9) NFKB_complex binding to CD274 gene
NF-κB regulates CD274 (PD-L1) transcription by binding to specific κB binding sites within the PD-L1 promoter region. Activation of NF-κB, often through inflammatory signals or oncogenic pathways, leads to its translocation into the nucleus. Nuclear NF-κB dimers (typically p65/p50) attach to the κB sites, recruiting transcriptional co-activators and machinery to enhance PD-L1 transcription (Huang et al., 2013). This upregulation of PD-L1 by NF-κB aids tumor cells in evading immune detection by inhibiting T cell activity. (Asgarova et al., 2018, Xu et al., 2019).
Reaction: NFKB_Complex + B7H1 gene (CD274) -> NFKB_Complex:CD274 gene
Compartment: nucleoplasm
Where:
  NFKB_Complex = any of NFkB Complex, NF-kB complex
  NFkB Complex = complex of RELA, NFKB1, NFKB2
  NFKB1, NFKB2 = any of NFkB1 p50, NFkB2 p52
  NF-kB complex = complex of RELA, NFkB1 p50
  NFKB_Complex:CD274 gene = complex of NFKB_Complex, B7H1 gene (CD274)
Evidence (PubMed): 29721376, 31819504, 23585913
Follows, from another pathway: Released NF-kB complex is transported to the nucleus (in Downstream TCR signaling); NF-kappa-B complex is transported from cytosol to nucleus (in TAK1-dependent IKK and NF-kappa-B activation)
Followed by: step 18

(10) MYC,MYCN binding to CD274 gene
c-Myc (MYC) regulates CD274 (PD-L1) transcription by directly binding to E-box sequences within the PD-L1 promoter region. Upon activation, c-Myc forms a complex with Max, another transcription factor, and this complex attaches to the E-box motifs, recruiting transcriptional co-activators and the transcriptional machinery to initiate PD-L1 gene transcription. This upregulation of PD-L1 by c-Myc contributes to immune evasion in MYC-overexpressing cancer, as increased PD-L1 expression inhibits T cell activity, allowing tumor cells to escape immune detection (Liang et al., 2020, Casey et al., 2016, Atsaves et al., 2017)
Reaction: MYC,MYCN + B7H1 gene (CD274) -> MYC,MYCN:CD274 gene
Compartment: nucleoplasm
Where:
  MYC,MYCN = any of MYC, MYCN
  MYC,MYCN:CD274 gene = complex of MYC,MYCN, B7H1 gene (CD274)
Evidence (PubMed): 28344319, 26966191, 32194890
Follows, from another pathway: MYC mRNA translation is negatively regulated by miR-34B and C (in MAPK6/MAPK4 signaling)
Followed by: step 18

(11) STAT1 dimer binding to CD274 gene
STAT1 dimer (Signal Transducer and Activator of Transcription 1) regulates CD274 (PD-L1) transcription primarily in response to interferon-gamma (IFN-γ) signaling. Upon IFN-γ stimulation, STAT1 becomes phosphorylated and forms dimers that translocate to the nucleus. There, STAT1 binds to gamma-activated sequence (GAS) elements within the PD-L1 promoter. This binding recruits transcriptional co-activators and the transcriptional machinery, enhancing PD-L1 gene transcription. The upregulation of PD-L1 by STAT1 helps tumor cells evade immune detection by inhibiting T cell activity (Padmanabhan et al., 2022, Liu et al., 2020)
Reaction: STAT1 dimer + B7H1 gene (CD274) -> STAT1_dimer:CD274 gene
Compartment: nucleoplasm
Where:
  STAT1 dimer = any of p-STAT1-alpha {O4'-phospho-L-tyrosine at 701, O-phospho-L-serine at 727}, p-STAT1(701), p-Y701-STAT1 dimer
  p-STAT1(701): with O4'-phospho-L-tyrosine at 701
  p-Y701-STAT1 dimer = complex of 2 p-Y701-STAT1(1-750)
  p-Y701-STAT1(1-750): with O4'-phospho-L-tyrosine at 701
  STAT1_dimer:CD274 gene = complex of STAT1 dimer, B7H1 gene (CD274)
Evidence (PubMed): 32628668, 35820543
Follows, from another pathway: stat1 translocates from the cytosol to the nucleoplasm (in Interleukin-20 family signaling); p-Y701-STAT1 dimer translocates from the cytosol to the nucleus (in Turbulent (oscillatory, disturbed) flow shear stress activates signaling by PIEZO1 and integrins in endothelial cells)
Followed by: step 18

(12) HIF1A,EPAS1 binding to CD274 gene
HIF-1α (Hypoxia-inducible factor 1-alpha) regulates CD274 (PD-L1) transcription in response to low oxygen levels in the tumor microenvironment. Under hypoxic conditions, HIF-1α stabilizes and translocates to the nucleus, where it binds to hypoxia-responsive elements (HREs) in the PD-L1 promoter region. This binding recruits co-activators and transcriptional machinery, increasing PD-L1 transcription. Elevated PD-L1 expression helps tumor cells evade immune detection by inhibiting T cell activity. HIF-1α's role in upregulating PD-L1 under hypoxia highlights its importance in cancer progression and as a potential target for therapies aimed at reducing immune escape in tumors. (Ding et al., 2021, Noman et al.,2014, Xanthopoulou et al., 2023)
Reaction: HIF1A,EPAS1 + B7H1 gene (CD274) -> HIF1A,EPAS1:CD274 gene
Compartment: nucleoplasm
Where:
  HIF1A,EPAS1 = any of HIF1A, EPAS1
  HIF1A,EPAS1:CD274 gene = complex of HIF1A,EPAS1, B7H1 gene (CD274)
Evidence (PubMed): 24778419, 34118979, 37067635
Followed by: step 18

(13) AP-1 binding to CD274 gene
AP-1 (Activator Protein-1, a heterodimer of FOS and JUN family of transcription factor) regulates CD274 (PD-L1) transcription through its activation by oncogenic signaling pathways like MAPK/ERK and JNK, which phosphorylate and activate Jun and Fos proteins. Activated AP-1 translocates to the nucleus and binds to specific sites in the PD-L1 promoter, recruiting transcriptional machinery and initiating transcription(Green et al.,2012, Sumimoto et al., 2016)
Reaction: AP-1 transcription factor + B7H1 gene (CD274) -> AP-1:CD274 gene
Compartment: nucleoplasm
Where:
  AP-1 transcription factor = any of FOS:JUN, FOSB:JUND, p-2S-cJUN:p-2S,2T-cFOS
  FOS:JUN = complex of JUN, FOS
  FOSB:JUND = complex of JUND, FOSB
  p-2S-cJUN:p-2S,2T-cFOS = complex of phosphorylated c-FOS, p-S63,S73-JUN
  phosphorylated c-FOS: with O-phospho-L-serine at 362, O-phospho-L-serine at 374, O-phospho-L-threonine at 325, O-phospho-L-threonine at 331
  p-S63,S73-JUN: with O-phospho-L-serine at 63, O-phospho-L-serine at 73
  AP-1:CD274 gene = complex of AP-1 transcription factor, B7H1 gene (CD274)
Evidence (PubMed): 27846317, 22271878
Follows, from another pathway: Formation of Activated Protein 1 (AP-1) complex. cFOS/c-JUN heterodimer. (in Activation of the AP-1 family of transcription factors)
Followed by: step 18

(14) ATF3 binding to CD274 gene
cAMP-dependent transcription factor 3 (ATF3) is an ATF/cAMP-responsive element-binding protein (CREB) family member whose expression is rapidly induced by a wide range of cellular stresses, including DNA damage, cellular injury, and oxidative stress (Liu et al. 2020). ATF3 regulates CD274 (PD-L1) transcription by binding to the PD-L1 promoter directly, inducing its transcription. (Liu et al., 2020, Liu et al., 2023).
Reaction: ATF3 + B7H1 gene (CD274) -> ATF3:CD274 gene
Compartment: nucleoplasm
Where:
  ATF3:CD274 gene = complex of ATF3, B7H1 gene (CD274)
Evidence (PubMed): 37678921, 32183950
Follows, from another pathway: Expression of ATF3 (in Response of EIF2AK4 (GCN2) to amino acid deficiency)
Followed by: step 18

(15) YAP1/TAZ binding to CD274 gene
YAP (Yes-associated protein) and TAZ (Transcriptional co-activator with PDZ-binding motif) regulate CD274 (PD-L1) transcription via the Hippo signaling pathway. When Hippo signaling is inactive, YAP/TAZ translocate to the nucleus and interact with TEAD transcription factors. The YAP/TAZ-TEAD complex binds to specific sites in the PD-L1 promoter, recruiting the transcriptional machinery, thereby enhancing PD-L1 transcription. This increased PD-L1 expression on tumor cells inhibits T cell activity, facilitating immune evasion (Janse Van Rensburg et al., 2018, Han et al.,2021, Kim et al., 2018).
Reaction: TEAD:WWTR1(TAZ) + YAP1 + B7H1 gene (CD274) -> YAP1:WWNT1:TEADs:CD274 gene
Compartment: nucleoplasm
Where:
  TEAD:WWTR1(TAZ) = complex of TEADs, WWTR1
  TEADs = any of TEAD1, TEAD2, TEAD3, TEAD4
  YAP1:WWNT1:TEADs:CD274 gene = complex of TEAD:WWTR1(TAZ), YAP1, B7H1 gene (CD274)
Evidence (PubMed): 34736474, 29382670, 29339539
Follows, from another pathway: WWTR1 (TAZ) binds TEAD (in YAP1- and WWTR1 (TAZ)-stimulated gene expression)
Followed by: step 18

(16) STAT3 dimer binding to CD274 gene
STAT3 (Signal Transducer and Activator of Transcription 3) regulates CD274 (PD-L1) transcription in response to various cytokines and growth factors, including IL-6. Upon activation, STAT3 becomes phosphorylated, dimerizes, and translocates to the nucleus, where it binds to specific STAT3-responsive elements in the PD-L1 promoter region. This binding recruits transcriptional co-activators and the transcriptional machinery, leading to increased PD-L1 gene transcription (Marzec et al., 2008, Song et al., 2018, Tong et al., 2020).
Reaction: STAT3 dimer + B7H1 gene (CD274) -> STAT3_dimer:CD274 gene
Compartment: nucleoplasm
Where:
  STAT3 dimer = any of p-Y705,S727-STAT3(1-770), p-Y705-STAT3(1-770)
  p-Y705,S727-STAT3(1-770): with O-phospho-L-serine at 727, O4'-phospho-L-tyrosine at 705
  p-Y705-STAT3(1-770): with O4'-phospho-L-tyrosine at 705
  STAT3_dimer:CD274 gene = complex of STAT3 dimer, B7H1 gene (CD274)
Evidence (PubMed): 32483429, 19088198, 30054295
Follows, from another pathway: p-Y705-STAT3 dimer translocates from cytosol to nucleoplasm (in Interleukin-10 signaling); p-Y705, p-S727 STAT3 dimer translocates to the nucleus (in Signaling by ALK)
Followed by: step 18

(17) CTNNB1 binding to CD274 gene
Beta-catenin (CTNNB1) regulates CD274 (PD-L1) transcription by binding to its promoter and induced its expression. WNT pathway enables the nuclear accumulation of CTNNB1 which further recruits T-cell factor/lymphoid enhancer factor (TCF/LEF) transcription factors at the PD-L1 promoter to induce its expression (Du et al.,2020, Gan et al.,2020). In cancers, the Wnt/beta-catenin pathway's activation leads to increased PD-L1 expression, helping tumor cells evade immune detection by inhibiting T cell responses (Wang et al, 2023).
Reaction: TCF/LEF:CTNNB1 + B7H1 gene (CD274) -> CTNNB1:CD274 gene
Compartment: nucleoplasm
Where:
  TCF/LEF:CTNNB1 = complex of TCF/LEF, CTNNB1
  TCF/LEF = any of TCF7L1, TCF7L2, LEF1, TCF7
  CTNNB1:CD274 gene = complex of TCF/LEF:CTNNB1, B7H1 gene (CD274)
Evidence (PubMed): 37496925, 32860047, 31865764
Follows, from another pathway: Beta-catenin translocates to the nucleus (in TCF dependent signaling in response to WNT); Beta-catenin displaces TLE:HDAC1 from TCF/LEF (in Formation of the beta-catenin:TCF transactivating complex)
Followed by: step 18

(18) CD274 Transcription
The transcriptional regulation of CD274 (PD-L1/programmed death-ligand 1) is crucial in cancer biology, enabling tumor cells to evade immune detection. PD-L1 expression is tightly controlled by various transcription factors and signalling pathways responding to both intrinsic cellular signals and extrinsic environmental perturbations. It is regulated transcriptionally by multiple mechanisms, including epigenetic modifications (EZH2, DNMTs, MLLs) and transcription factors (STAT3, STAT1, IRF1, MYC, HIF, and others) activated by various upstream signalling pathways. The regulation of PD-L1 is a complex interplay of oncogenic signalling pathways, cytokine responses, epigenetic modifications, specific transcription factors, the tumor microenvironment, and non-coding RNAs. This multifaceted regulation finely tunes PD-L1 expression to promote immune evasion in cancer, making it a critical target for cancer immunotherapy (Zhou et al., 2023, Cha et al.,2019, Yamaguchi et al.,2022, Ju et al., 2020).
Reaction: B7H1 gene (CD274) [nucleoplasm] -> CD274 mRNA [cytosol]
Positive regulators: STAT3_dimer:CD274 gene [nucleoplasm] (active unit: STAT3 dimer) | AP-1:CD274 gene [nucleoplasm] (active unit: AP-1 transcription factor) | IRF1:CD274 gene [nucleoplasm] (active unit: IRF1) | CTNNB1:CD274 gene [nucleoplasm] (active unit: TCF/LEF:CTNNB1) | BRD4:CD274 gene chromatin [nucleoplasm] (active unit: BRD4) | NFKB_Complex:CD274 gene [nucleoplasm] (active unit: NFKB_Complex) | MLL1,MLL3_complex:CD274 gene H3K4me3 chromatin [nucleoplasm] (active unit: MLL1 complex) | MYC,MYCN:CD274 gene [nucleoplasm] (active unit: MYC,MYCN) | ATF3:CD274 gene [nucleoplasm] (active unit: ATF3) | HIF1A,EPAS1:CD274 gene [nucleoplasm] (active unit: HIF1) | YAP1:WWNT1:TEADs:CD274 gene [nucleoplasm] (active unit: YAP1:TEAD1,TEAD4,(TEAD2,TEAD3), YAP1:WWNT1:TEADs:CD274 gene) | NRF2:CD274 gene [nucleoplasm] (active unit: p-AcK-NFE2L2:CREBBP, EP300) | STAT1_dimer:CD274 gene [nucleoplasm] (active unit: STAT1 dimer)
Negative regulators: PRC2(EZH2) Core:H3K27me3 Nucleosome:CD274 gene [nucleoplasm] (active unit: PRC2 (EZH2) Core)
Evidence (PubMed): 31668929, 32504749, 32064150, 35132224, 37228770
Leads on, in another pathway, to: CD274 mRNA binds miR-340 RISC (in Regulation of PD-L1(CD274) translation); CD274 mRNA binds miR-93 RISC (in Regulation of PD-L1(CD274) translation); CD274 mRNA binds miR-152 RISC (in Regulation of PD-L1(CD274) translation); CD274 mRNA binds miR-138-5p RISC (in Regulation of PD-L1(CD274) translation); CD274 mRNA binds miR-Let7-a1 RISC (in Regulation of PD-L1(CD274) translation); CD274 mRNA binds miR-140 RISC (in Regulation of PD-L1(CD274) translation); CD274 mRNA binds miR-148a-3p RISC (in Regulation of PD-L1(CD274) translation); CD274 mRNA binds miR-200B/C RISC (in Regulation of PD-L1(CD274) translation); CD274 mRNA binds miR-429 RISC (in Regulation of PD-L1(CD274) translation); CD274 translation (in Regulation of PD-L1(CD274) translation); CD274 mRNA binds miR-34 RISC (in Regulation of PD-L1(CD274) translation); CD274 mRNA binds miR-142-5p RISC (in Regulation of PD-L1(CD274) translation); CD274 mRNA binds miR-424 RISC (in Regulation of PD-L1(CD274) translation)

Genes (70): ASH2L, ATF3, BRD4, CD274, CREBBP, CTNNB1, DPY30, EED, EP300, EPAS1, EZH2, FOS, FOSB, H2AB1, H2AC14, H2AC18, H2AC20, H2AC4, H2AC6, H2AC7, H2AJ, H2AX, H2AZ2, H2BC1, H2BC11, H2BC12, H2BC12L, H2BC13, H2BC14, H2BC15, H2BC17, H2BC21, H2BC26, H2BC3, H2BC4, H2BC5, H2BC9, H3-3A, H3C1, H3C15, H4C1, HIF1A, IRF1, JUN, JUND, KMT2A, KMT2C, LEF1, MYC, MYCN, NFE2L2, NFKB1, NFKB2, RBBP4, RBBP5, RBBP7, RELA, STAT1, STAT3, SUZ12, TCF7, TCF7L1, TCF7L2, TEAD1, TEAD2, TEAD3, TEAD4, WDR5, WWTR1, YAP1